arginine-containing cyclodipeptides biosynthetic gene cluster (FunBGCs FBGC00187)

Organism: Aspergillus versicolor dI-29
Core enzymes: RCDPS

Genes, in cluster order
- avaE (UZP48217.1; 336 aa, +): metallo-beta-lactamase-like hydrolase AvaE
- avaF (UZP48218.1; 469 aa, -): cytochrome P450 monooxygenase AvaF
- avaG (UZP48219.1; 340 aa, +): hypothetical protein AvaG
- avaH (UZP48220.1; 456 aa, -): cytochrome P450 monooxygenase AvaH
- avaI (UZP48221.1; 404 aa, +): cytochrome P450 monooxygenase AvaI
- avaJ (UZP48222.1; 517 aa, +): major facilitator superfamily transporter AvaJ
- avaC (UZP48215.1; 284 aa, +): kynurenine formamidase AvaC
- avaB (UZP48214.1; 728 aa, -): FAD-dependent monooxygenase AvaB
- avaA (UZP48213.1; 541 aa, -): arginine-containing cyclodipeptide synthase AvaA
- avaD (UZP48216.1; 290 aa, -): acetyltransferase AvaD
- avaK (UZP48223.1; 450 aa, -): major facilitator superfamily transporter AvaK
- avaL (UZP48224.1; 561 aa, -): cytochrome P450 monooxygenase AvaL
- avaM (UZP48225.1; 260 aa, -): putative sulfotransferase AvaM
- avaN (UZP48226.1; 362 aa, -): cytochrome P450 monooxygenase AvaN
- avaO (UZP48227.1; 308 aa, -): 2OG-Fe(II)-dependent dioxygenase AvaO
- avaP (UZP48228.1; 453 aa, +): glycosyltransferase AvaP
- avaQ (UZP48229.1; 1542 aa, -): ABC transporter AvaQ

References: PMID 36702957, doi:10.1038/s41589-022-01246-6